MNXR105839: Y+LAT2 Utilized transport

Reaction: Na(+) [side 1] + L-serine [side 1] + L-arginine [side 2] = Na(+) [side 2] + L-serine [side 2] + L-arginine [side 1]
Mass and charge balanced. Transport between compartments.

The same reaction in each source database:
- BiGG r1928 (Y+LAT2 Utilized transport): Sodium [cytosol] + L-Serine [cytosol] + L-Arginine [extracellular] = L-Arginine [cytosol] + Sodium [extracellular] + L-Serine [extracellular]
- VMH r1928: Sodium [extracellular] + L-serine [extracellular] + L-arginine [cytosol] => Sodium [cytosol] + L-serine [cytosol] + L-arginine [extracellular]
